Tuberous sclerosis complex and mTOR pathway
Renal cell carcinoma harboring somatic TSC2 mutations in a child with methylmalonic acidemia. Samara L. Potter, et al. Pediatr Blood Cancer. ;64(5):10.1002/pbc.26286. PMC5469213, F2

Overview of the tuberous sclerosis complex and mTOR pathway. Cellular stress, including ischemia, hypoxia, and low glucose, is sensed by AMP kinase (AMPK), which stimulates the TSC. This complex has an inhibitory effect on the protein Rheb, which in turn activates the mTorc1 complex. MTorc1 stimulates two proteins, S6K1 and 4E-BP1/2, which both, through different mechanisms, result in an increase in protein synthesis

Possible Homo sapiens genes, matched automatically to the figure's text: TSC1, TSC2, RHEB
